Regulator: IRF8 (interferon regulatory factor 8)
Species: Homo sapiens
Database: CollecTRI2
Regulator class: DNA-binding transcription factor
Content: signed links from curated resources and from text mining of abstracts (ExTRI2); counts in brackets are statements of an increase or a decrease

Activated targets (105):
- ACVRL1 (activin A receptor like type 1): ExTRI2; PMID 27421479
- AICDA (activation induced cytidine deaminase): ExTRI2 (2 up, 1 down); PMID 16380510, 25288399, 23775715, 18197815, 32535543
- AIF1 (allograft inflammatory factor 1): ExTRI2; PMID 23020843
- AIRE (autoimmune regulator): ExTRI2; PMID 27941786
- BATF3 (basic leucine zipper ATF-like transcription factor 3): ExTRI2 (2 up, 0 down); PMID 28781277, 24227775
- BAX (BCL2 associated X, apoptosis regulator): ExTRI2 (3 up, 1 down); PMID 21949018, 23677993, 33017467
- BCL6 (BCL6 transcription repressor): ExTRI2, GOA (5 up, 0 down); PMID 25331958, 16380510, 25288399, 31000603, 32535543, 23775715
- BDNF (brain derived neurotrophic factor): ExTRI2 (4 up, 1 down); PMID 33335768, 33165201, 30639279
- C1QB (complement C1q B chain): ExTRI2 (2 up, 0 down); PMID 21862594
- CASP1 (caspase 1): ExTRI2 (3 up, 0 down); PMID 29357389, 25109451, 16462767
- CASP3 (caspase 3): ExTRI2 (2 up, 0 down); PMID 10430629, 29357389
- CASP8 (caspase 8): ExTRI2; PMID 29357389
- CCL15 (C-C motif chemokine ligand 15): ExTRI2 (2 up, 0 down); PMID 19171873
- CCL3 (C-C motif chemokine ligand 3): ExTRI2; PMID 35637950
- CCL5 (C-C motif chemokine ligand 5): ExTRI2, CytReg, GEREDB (8 up, 0 down); PMID 16707500, 37251386
- CCNA2 (cyclin A2): ExTRI2; PMID 36959484
- CCNB1 (cyclin B1): ExTRI2; PMID 36959484
- CCR2 (C-C motif chemokine receptor 2): ExTRI2 (2 up, 0 down); PMID 23166780, 25277331
- CCR5 (C-C motif chemokine receptor 5): ExTRI2; PMID 23166780
- CCR7 (C-C motif chemokine receptor 7): ExTRI2 (2 up, 0 down); PMID 17429842, 37251386
- CD163 (CD163 molecule): ExTRI2; PMID 32199911
- CD274 (CD274 molecule): ExTRI2 (3 up, 0 down); PMID 36249036, 28123883
- CD37 (CD37 molecule): ExTRI2 (2 up, 0 down); PMID 35086136
- CD4 (CD4 molecule): ExTRI2; PMID 37873241
- CD40 (CD40 molecule): ExTRI2 (2 up, 0 down); PMID 23244216, 12393690
- CD74 (CD74 molecule): ExTRI2 (2 up, 0 down); PMID 37873241, 37251386
- CD80 (CD80 molecule): ExTRI2; PMID 12393690
- CD8A (CD8 subunit alpha): ExTRI2 (2 up, 0 down); PMID 12393459, 12461077
- CHRNA1 (cholinergic receptor nicotinic alpha 1 subunit): ExTRI2; PMID 17687331
- CIITA (class II major histocompatibility complex transactivator): ExTRI2 (2 up, 2 down); PMID 21216962, 37873241
- CST3 (cystatin C): ExTRI2; PMID 21300820, 15947094
- CTSB (cathepsin B): ExTRI2; PMID 11964285
- CTSC (cathepsin C): ExTRI2; PMID 15947094
- CX3CR1 (C-X3-C motif chemokine receptor 1): ExTRI2; PMID 23166780
- CXCL9 (C-X-C motif chemokine ligand 9): CytReg; PMID 20585034
- CXCR3 (C-X-C motif chemokine receptor 3): ExTRI2; PMID 26166768
- CYBB (cytochrome b-245 beta chain): ExTRI2, HTRI, TRRUST, SIGNOR, DoRothEA_A (12 up, 0 down); PMID 9593745, 11483597, 18089853, 10570299
- DCTN6 (dynactin subunit 6): ExTRI2 (2 up, 0 down); PMID 16462767, 31594449
- EBF1 (EBF transcription factor 1): ExTRI2; PMID 18799728
- EBI3 (Epstein-Barr virus induced 3): ExTRI2; PMID 30117603
- ETV3 (ETS variant transcription factor 3): ExTRI2; PMID 12933588
- FANCC (FA complementation group C): ExTRI2 (3 up, 1 down); PMID 23925293, 29382715
- FANCF (FA complementation group F): ExTRI2, GEREDB (3 up, 0 down); PMID 19801548
- FAS (Fas cell surface death receptor): ExTRI2, GEREDB, NTNU Curated (4 up, 0 down); PMID 17878376
- FN1 (fibronectin 1): ExTRI2; PMID 24832596
- GATA2 (GATA binding protein 2): ExTRI2; PMID 26972050, 25398936
- GSTO1 (glutathione S-transferase omega 1): ExTRI2 (6 up, 0 down); PMID 20435892
- HOXA9 (homeobox A9): ExTRI2; PMID 35301220
- ID2 (inhibitor of DNA binding 2): ExTRI2; PMID 24227775
- IDO1 (indoleamine 2,3-dioxygenase 1): ExTRI2 (3 up, 0 down); PMID 16339401, 35704993
- IFNA1 (interferon alpha 1): ExTRI2, CytReg, NTNU Curated (6 up, 1 down); PMID 17785777, 7678054, 17702615, 29233916, 21942329
- IFNA4 (interferon alpha 4): CytReg (5 up, 0 down); PMID 17785777, 17702615, 18055870
- IFNA5 (interferon alpha 5): CytReg; PMID 17702615
- IFNB1 (interferon beta 1): ExTRI2, CytReg (10 up, 6 down); PMID 21228327, 17785777, 17702615, 21731497, 7678054, 28754897, 2111015, 32205422
- IFNG (interferon gamma): ExTRI2 (9 up, 4 down); PMID 26843324, 10618376, 25880423, 34379515, 10678954, 9916702, 9348310, 34365741
- IFNL1 (interferon lambda 1): CytReg (2 up, 0 down); PMID 17785777
- IFNL3 (interferon lambda 3): CytReg (2 up, 0 down); PMID 17785777
- IKZF1 (IKAROS family zinc finger 1): ExTRI2, NTNU Curated (3 up, 0 down); PMID 22535200, 26932576
- IL10 (interleukin 10): ExTRI2, TRRUST, CytReg (4 up, 1 down); PMID 20709027, 30117603, 31785814, 28893954
- IL12A (interleukin 12A): ExTRI2, TRRUST, CytReg, GEREDB, DoRothEA_A (6 up, 1 down); PMID 16622221, 15489234, 19164128, 20709027, 19487420, 30117603
- IL12B (interleukin 12B): ExTRI2, CytReg (25 up, 13 down); PMID 10861061, 12417340, 12876285, 18055870, 15837792, 12393459, 17579016, 19487420 and 10 more
- IL18 (interleukin 18): ExTRI2, CytReg (8 up, 0 down); PMID 10975835, 10438937, 15850451
- IL1B (interleukin 1 beta): ExTRI2, TRRUST, CytReg, GEREDB (22 up, 0 down); PMID 17386941, 18566416, 10453013, 26318672, 28856571, 33165201, 11359842, 27709315 and 1 more
- IL23A (interleukin 23 subunit alpha): ExTRI2; PMID 24485804
- IL27 (interleukin 27): ExTRI2, CytReg, GEREDB (8 up, 0 down); PMID 20435892
- IL6 (interleukin 6): ExTRI2 (3 up, 1 down); PMID 27709315, 31785814, 28893954, 15153500
- IL9 (interleukin 9): ExTRI2 (2 up, 0 down); PMID 18319062, 29233972
- JAK1 (Janus kinase 1): ExTRI2, NTNU Curated (2 up, 0 down); PMID 17878376
- KLF4 (KLF transcription factor 4): ExTRI2 (3 up, 0 down); PMID 25749660, 28781277, 23319570
- LYZ (lysozyme): ExTRI2; PMID 15947094
- MAPK1 (mitogen-activated protein kinase 1): ExTRI2; PMID 16484229
- MAPK14 (mitogen-activated protein kinase 14): ExTRI2 (2 up, 0 down); PMID 21625229, 30045596
- MAPK8 (mitogen-activated protein kinase 8): ExTRI2 (2 up, 0 down); PMID 16484229
- MDM2 (MDM2 proto-oncogene): ExTRI2, NTNU Curated (4 up, 0 down); PMID 19648273
- MEIS1 (Meis homeobox 1): ExTRI2; PMID 18223676
- MEIS3 (Meis homeobox 3): ExTRI2; PMID 18223676
- MMP13 (matrix metallopeptidase 13): ExTRI2 (4 up, 0 down); PMID 29247272
- MS4A1 (membrane spanning 4-domains A1): ExTRI2; PMID 36030374
- NANOG (Nanog homeobox): ExTRI2; PMID 35227665
- NCF2 (neutrophil cytosolic factor 2): ExTRI2, TRRUST, SIGNOR, DoRothEA_A (8 up, 0 down); PMID 10570299, 11483597
- NF1 (neurofibromin 1): ExTRI2, TRRUST, NTNU Curated, DoRothEA_A (11 up, 0 down); PMID 15371411, 17200120, 19228926, 16914719
- NLRC4 (NLR family CARD domain containing 4): ExTRI2 (2 up, 0 down); PMID 31225480
- NLRP3 (NLR family pyrin domain containing 3): ExTRI2 (2 up, 0 down); PMID 33897697, 32205422
- NOS2 (nitric oxide synthase 2): ExTRI2, NTNU Curated (15 up, 2 down); PMID 12429737, 26497740, 36356459, 28381543, 27709315
- NR5A1 (nuclear receptor subfamily 5 group A member 1): ExTRI2; PMID 24832596
- P2RX4 (purinergic receptor P2X 4): ExTRI2; PMID 28413195
- PAX5 (paired box 5): ExTRI2; PMID 25288399
- PFKFB3 (6-phosphofructo-2-kinase/fructose-2,6-biphosphatase 3): ExTRI2 (2 up, 0 down); PMID 34968772
- PML (PML nuclear body scaffold): ExTRI2 (4 up, 0 down); PMID 17189268, 21427174
- PSAP (prosaposin): ExTRI2; PMID 15947094
- PTEN (phosphatase and tensin homolog): ExTRI2; PMID 25109451
- RASSF5 (Ras association domain family member 5): ExTRI2; PMID 37247756
- RELB (RELB proto-oncogene, NF-kB subunit): ExTRI2; PMID 37251386
- SLC11A1 (solute carrier family 11 member 1): ExTRI2, NTNU Curated (4 up, 0 down); PMID 18045875, 12904288
- SNAI1 (snail family transcriptional repressor 1): ExTRI2; PMID 24832596
- SPIB (Spi-B transcription factor): ExTRI2; PMID 26932576
- TERT (telomerase reverse transcriptase): ExTRI2 (3 up, 0 down); PMID 19047367
- TGFB2 (transforming growth factor beta 2): CytReg; PMID 21731497
- TGFBR1 (transforming growth factor beta receptor 1): ExTRI2 (5 up, 0 down); PMID 30710564, 21625229
- TLR2 (toll like receptor 2): ExTRI2; PMID 28856571
- TLR9 (toll like receptor 9): ExTRI2; PMID 17360957, 34365741
- TNF (tumor necrosis factor): ExTRI2, CytReg (7 up, 0 down); PMID 18802049, 27709315, 15153500
- TNFRSF1B (TNF receptor superfamily member 1B): ExTRI2; PMID 36703005
- VIM (vimentin): ExTRI2; PMID 24832596
- XCR1 (X-C motif chemokine receptor 1): ExTRI2; PMID 32795402

Repressed targets (52):
- ADGRE1 (adhesion G protein-coupled receptor E1): ExTRI2 (0 up, 2 down); PMID 23166780
- ARG1 (arginase 1): ExTRI2 (1 up, 1 down); PMID 21757649, 31785814, 27709315
- ASAH1 (N-acylsphingosine amidohydrolase 1): ExTRI2 (0 up, 3 down); PMID 33839155, 21487040
- BCL2 (BCL2 apoptosis regulator): ExTRI2, GEREDB (1 up, 5 down); PMID 14656881, 35301220
- BCL2L1 (BCL2 like 1): ExTRI2, GEREDB, NTNU Curated (0 up, 3 down); PMID 10430629, 23677993
- BCOR (BCL6 corepressor): ExTRI2; PMID 25331958
- CBL (Cbl proto-oncogene): ExTRI2; PMID 11964285
- CCL20 (C-C motif chemokine ligand 20): ExTRI2 (0 up, 2 down); PMID 34989013
- CD68 (CD68 molecule): ExTRI2, TRRUST, TFactS, SIGNOR, GEREDB, DoRothEA_A (0 up, 7 down); PMID 12676954
- CDKN1A (cyclin dependent kinase inhibitor 1A): ExTRI2 (2 up, 2 down); PMID 25109451, 16462767, 19648273, 11342426
- CDKN2B (cyclin dependent kinase inhibitor 2B): ExTRI2 (1 up, 1 down); PMID 14976051
- CEBPB (CCAAT enhancer binding protein beta): ExTRI2; PMID 29382715
- CSF2 (colony stimulating factor 2): ExTRI2 (0 up, 4 down); PMID 25646302
- CTNNB1 (catenin beta 1): ExTRI2 (0 up, 4 down); PMID 30466106, 20679491
- CXCL14 (C-X-C motif chemokine ligand 14): CytReg; PMID 21731497
- DAB2 (DAB adaptor protein 2): ExTRI2, NTNU Curated (0 up, 4 down); PMID 11823414
- FOS (Fos proto-oncogene, AP-1 transcription factor subunit): ExTRI2; PMID 34989013
- GAS2 (growth arrest specific 2): ExTRI2, TRRUST (1 up, 5 down); PMID 20679491, 27769062, 26683374
- HLA-B (major histocompatibility complex, class I, B): GOA; PMID 1460054
- HNF4A (hepatocyte nuclear factor 4 alpha): ExTRI2 (0 up, 2 down); PMID 30466106
- IFIT1B (interferon induced protein with tetratricopeptide repeats 1B): ExTRI2 (0 up, 4 down); PMID 27137933, 32097666
- IFIT2 (interferon induced protein with tetratricopeptide repeats 2): ExTRI2; PMID 27137933
- IFIT3 (interferon induced protein with tetratricopeptide repeats 3): ExTRI2 (0 up, 2 down); PMID 32097666, 27137933
- IL17A (interleukin 17A): ExTRI2; PMID 26166768, 26163590
- IL4 (interleukin 4): ExTRI2 (0 up, 2 down); PMID 26166768, 29233972
- IRF1 (interferon regulatory factor 1): ExTRI2 (2 up, 3 down); PMID 26318672, 12021315, 11342426, 10991940, 32097666
- IRF4 (interferon regulatory factor 4): ExTRI2; PMID 35388653, 26746189
- IRF7 (interferon regulatory factor 7): ExTRI2; PMID 37416674
- IRF9 (interferon regulatory factor 9): ExTRI2; PMID 11342426
- ISG15 (ISG15 ubiquitin like modifier): ExTRI2 (1 up, 2 down); PMID 7678054, 10590072, 12055236
- ITGAM (integrin subunit alpha M): ExTRI2; PMID 23166780
- LCK (LCK proto-oncogene, Src family tyrosine kinase): ExTRI2; PMID 26163590
- MIR10A (microRNA 10a): ExTRI2 (0 up, 2 down); PMID 35293774
- MRC1 (mannose receptor C-type 1): ExTRI2 (1 up, 1 down); PMID 23166780, 27709315
- MYC (MYC proto-oncogene, bHLH transcription factor): ExTRI2 (1 up, 3 down); PMID 12933588, 34958351, 35301220
- MYD88 (MYD88 innate immune signal transduction adaptor): ExTRI2 (1 up, 1 down); PMID 32373114
- NFATC1 (nuclear factor of activated T cells 1): ExTRI2 (2 up, 3 down); PMID 28515152, 19718038, 30840779, 32049023, 27559096
- PMAIP1 (phorbol-12-myristate-13-acetate-induced protein 1): ExTRI2; PMID 19648273
- PRDM1 (PR/SET domain 1): ExTRI2 (1 up, 2 down); PMID 12933588, 25288399, 22634617
- PTPN13 (protein tyrosine phosphatase non-receptor type 13): ExTRI2, NTNU Curated (0 up, 9 down); PMID 18195016, 22262849
- PTPRC (protein tyrosine phosphatase receptor type C): ExTRI2; PMID 23166780
- SPI1 (Spi-1 proto-oncogene): ExTRI2 (1 up, 1 down); PMID 18799728, 9593745
- SPP1 (secreted phosphoprotein 1): ExTRI2 (1 up, 4 down); PMID 36078039, 30395537, 30395540
- STAT1 (signal transducer and activator of transcription 1): ExTRI2, NTNU Curated (0 up, 2 down); PMID 22805310
- STAT3 (signal transducer and activator of transcription 3): ExTRI2 (1 up, 1 down); PMID 29382715, 36959484
- TJP1 (tight junction protein 1): ExTRI2; PMID 35156769
- TLR3 (toll like receptor 3): ExTRI2, TRRUST, NTNU Curated, DoRothEA_A (1 up, 7 down); PMID 21220691, 31505962
- TNFSF13B (TNF superfamily member 13b): ExTRI2, CytReg (1 up, 2 down); PMID 21731497, 26590315
- TP53 (tumor protein p53): ExTRI2, GEREDB (0 up, 6 down); PMID 19648273, 36672246, 27277682
- TRIM21 (tripartite motif containing 21): ExTRI2, NTNU Curated (0 up, 2 down); PMID 23975864
- TYROBP (transmembrane immune signaling adaptor TYROBP): ExTRI2 (0 up, 3 down); PMID 16339401
- YAP1 (Yes1 associated transcriptional regulator): ExTRI2; PMID 25109451

Targets with no sign in the literature, given a positive sign by the database's default rules (37):
- FABP4 (fatty acid binding protein 4): ExTRI2; PMID 35388653
- CCND1 (cyclin D1): ExTRI2; PMID 33673123
- CFLAR (CASP8 and FADD like apoptosis regulator): TRRUST; PMID 19155307
- RUNX1 (RUNX family transcription factor 1): ExTRI2; PMID 33673123
- ABL1 (ABL proto-oncogene 1, non-receptor tyrosine kinase): ExTRI2; PMID 9414265
- MYOCD (myocardin): ExTRI2; PMID 24248596
- GBP2 (guanylate binding protein 2): ExTRI2; PMID 25733582
- BCL3 (BCL3 transcription coactivator): ExTRI2; PMID 35388653
- STAT5A (signal transducer and activator of transcription 5A): ExTRI2; PMID 27769062
- CDH1 (cadherin 1): ExTRI2; PMID 35227665
- SRC (SRC proto-oncogene, non-receptor tyrosine kinase): ExTRI2; PMID 33673123
- MYCL (MYCL proto-oncogene, bHLH transcription factor): ExTRI2; PMID 24509714
- UPP1 (uridine phosphorylase 1): ExTRI2; PMID 32097666
- CSF1R (colony stimulating factor 1 receptor): ExTRI2; PMID 36263057
- LGALS3 (galectin 3): ExTRI2; PMID 21731497
- TLR4 (toll like receptor 4): ExTRI2, TRRUST; PMID 10734131, 16093364
- IL18BP (interleukin 18 binding protein): ExTRI2; PMID 27149934
- CDH2 (cadherin 2): ExTRI2; PMID 35227665
- LIF (LIF interleukin 6 family cytokine): ExTRI2; PMID 25733582
- SRF (serum response factor): ExTRI2; PMID 24248596
- GBP4 (guanylate binding protein 4): ExTRI2; PMID 25733582
- TRIM63 (tripartite motif containing 63): ExTRI2; PMID 24560681
- TNFRSF1A (TNF receptor superfamily member 1A): ExTRI2; PMID 20646338
- ZBTB32 (zinc finger and BTB domain containing 32): ExTRI2; PMID 29858012
- LYN (LYN proto-oncogene, Src family tyrosine kinase): ExTRI2; PMID 22675576
- PTK2 (protein tyrosine kinase 2): ExTRI2; PMID 33673123
- WT1 (WT1 transcription factor): ExTRI2; PMID 29152069
- IRF5 (interferon regulatory factor 5): ExTRI2; PMID 24818655, 33673123, 24560681
- CCL4 (C-C motif chemokine ligand 4): ExTRI2; PMID 27748906
- USP18 (ubiquitin specific peptidase 18): ExTRI2; PMID 32097666
- VCAN (versican): ExTRI2; PMID 35388653
- TBX21 (T-box transcription factor 21): ExTRI2; PMID 26166768
- NLRC5 (NLR family CARD domain containing 5): ExTRI2; PMID 32097666
- IGF1 (insulin like growth factor 1): HTRI; PMID 19103645
- MMP3 (matrix metallopeptidase 3): ExTRI2; PMID 26008967
- GBP6 (guanylate binding protein family member 6): ExTRI2; PMID 25733582
- ADGRG7 (adhesion G protein-coupled receptor G7): ExTRI2; PMID 35388653
